4-O-demethylbarbatate + S-adenosyl-L-methionine = proatranorin I + S-adenosyl-L-homocysteine
Rhea reaction RHEA:72899

Left side:
- 4-O-demethylbarbatate: CHEBI:192547; formula C18H17O7, charge -1; SMILES Cc1cc(O)c(C)c(O)c1C(=O)Oc1cc(C)c(C(=O)[O-])c(O)c1C
- S-adenosyl-L-methionine [S-adenosyl-L-methionine zwitterion]: CHEBI:59789; formula C15H23N6O5S, charge 1; SMILES C[S+](CC[C@H]([NH3+])C(=O)[O-])C[C@H]1O[C@@H](n2cnc3c(N)ncnc32)[C@H](O)[C@@H]1O
Right side:
- proatranorin I: CHEBI:192548; formula C19H20O7, charge 0; SMILES COC(=O)c1c(C)cc(OC(=O)c2c(C)cc(O)c(C)c2O)c(C)c1O
- S-adenosyl-L-homocysteine [S-adenosyl-L-homocysteine zwitterion]: CHEBI:57856; formula C14H20N6O5S, charge 0; SMILES Nc1ncnc2c1ncn2[C@@H]1O[C@H](CSCC[C@H]([NH3+])C(=O)[O-])[C@@H](O)[C@H]1O
Reaction SMILES (left to right): CC1=CC(OC(=O)C2=C(O)C(C)=C(O)C=C2C)=C(C)C(O)=C1C(=O)[O-].C[S+](CC[C@H]([NH3+])C(=O)[O-])C[C@H]1O[C@@H](N2C=NC3=C2N=CN=C3N)[C@H](O)[C@@H]1O>>COC(=O)C1=C(O)C(C)=C(OC(=O)C2=C(O)C(C)=C(O)C=C2C)C=C1C.NC1=NC=NC2=C1N=CN2[C@@H]1O[C@H](CSCC[C@H]([NH3+])C(=O)[O-])[C@@H](O)[C@H]1O
Status: approved, chemically balanced.
Cross-references: MetaCyc RXN-22753

Enzymes curated in Swiss-Prot (1 proteins, 1 organisms):
- Stereocaulon alpinum (Alpine snow lichen) (Stereocaulon paschale var. alpinum): atr3, O-methyltransferase atr3 (A0A8F4PN06; physiological direction left-to-right; experimental; PMID:34154413)

Literature: PMID:34154413
